Organism: Homo sapiens
Category: Drug Metabolism

Summary:
Mycophenolic Acid (MPA) is an immunosuppressive agent that acts as a noncompetitive, selective and reversible inhibitor of inosine monophosphate dehydrogenase (IMPDH). It is available as a prodrug, Mycophenolate mofetil (MMF), which is a 2-morpholinoethyl ester with improved bioavailability. After absorption, MMF is hydrolyzed to MPA and N-(2-carboxymethyl)- morpholine, N-(2-hydroxyethyl)-morpholine, and the N-oxide of N-(2-hydroxyethyl)-morpholine by the carboxylesterases CES-1 (in the liver only) and CES-2 (in the liver and intestine). The morpholine metabolites are excreted in the urine. MPA is glucuronidated by UDP glucuronosyl transferases (UGTs) UGT1A7, UGT1A8, UGT1A9 and UGT1A10 to MPA-7-O-glucuronide, which is excreted in the urine. Other metabolites of MPA include MPA-acyl glucoronide, which is formed by UGT2B7, and 6-O-desmethyl-MPA, which is formed by the CYP enzymes CYP3A4, CYP3A5 and CYP2C8. MPA enters hepatocytes by the organic anion transport proteins (OATPs) SLCO1B1 and SLCO1B3. MPA and its metabolites are excreted in the bile via the ABCC2, ABCG2, and ABCB1 proteins.

Proteins:
Inosine-5'-monophosphate dehydrogenase 2 (IMPDH2, P12268); Inosine-5'-monophosphate dehydrogenase 1 (IMPDH1, P20839); Cytochrome P450 3A4 (CYP3A4, P08684); Cytochrome P450 3A5 (CYP3A5, P20815); Cytochrome P450 2C8 (CYP2C8, P10632); UDP-glucuronosyltransferase 1-8 (UGT1A8, Q9HAW9); UDP-glucuronosyltransferase 1-9 (UGT1A9, O60656); UDP-glucuronosyltransferase 2B7 (UGT2B7, P16662); Liver carboxylesterase 1 (CES1, P23141); UDP-glucuronosyltransferase 1-7 (UGT1A7, Q9HAW7); Cocaine esterase (CES2, O00748); Solute carrier organic anion transporter family member 1B3 (SLCO1B3, Q9NPD5); Solute carrier organic anion transporter family member 1B1 (SLCO1B1, Q9Y6L6); ATP-binding cassette sub-family G member 2 (ABCG2, Q9UNQ0); Canalicular multispecific organic anion transporter 1 (ABCC2, Q92887); Multidrug resistance protein 1 (ABCB1, P08183)

Metabolites:
6-O-Desmethyl-mycophenolic acid; Adenosine diphosphate; Adenosine triphosphate; Formaldehyde; Mycophenolate mofetil; Mycophenolic acid; Mycophenolic acid O-acyl-glucuronide; Mycophenolic acid glucuronide; N-(2-Carboxymethyl)-morpholine; N-(2-Hydroxyethyl)-morpholine; N-(2-Hydroxyethyl)-morpholine N-oxide; NAD; NADH; Oxygen; Phosphate; Uridine 5'-diphosphate; Uridine diphosphate glucuronic acid; Water

Reactions:
1. Transport: Mycophenolate mofetil => Mycophenolate mofetil; in Cytosol
2. Mycophenolate mofetil [Endoplasmic Reticulum Membrane] + Water [Endoplasmic Reticulum Membrane] => Mycophenolic acid [Endoplasmic Reticulum Membrane] + N-(2-Hydroxyethyl)-morpholine [Endoplasmic Reticulum Lumen]; catalysed by Liver carboxylesterase 1 (CES1) in Endoplasmic Reticulum Membrane, Cocaine esterase (CES2) in Endoplasmic Reticulum Membrane
3. Transport: Mycophenolic acid [Cytosol] => Mycophenolic acid; transporter: Canalicular multispecific organic anion transporter 1 (ABCC2)
4. Transport: Mycophenolic acid => Mycophenolic acid [Cytosol]; transporter: Solute carrier organic anion transporter family member 1B3 (SLCO1B3), Solute carrier organic anion transporter family member 1B1 (SLCO1B1)
5. Mycophenolic acid [Liver, Cytoplasm] + Water [Liver, Cytoplasm] + Adenosine triphosphate [Liver, Cytoplasm] => Mycophenolic acid [Extracellular Space] + Phosphate [Liver, Cytoplasm] + Adenosine diphosphate [Liver, Cytoplasm]; catalysed by Canalicular multispecific organic anion transporter 1 (ABCC2) in Cell Membrane
6. NADH + Oxygen + Mycophenolic acid => Water + Formaldehyde + NAD + 6-O-Desmethyl-mycophenolic acid; catalysed by Cytochrome P450 3A5 (CYP3A5), Cytochrome P450 3A4 (CYP3A4), Cytochrome P450 2C8 (CYP2C8); in Endoplasmic Reticulum Membrane
7. Uridine diphosphate glucuronic acid + Mycophenolic acid => Uridine 5'-diphosphate + Mycophenolic acid O-acyl-glucuronide; catalysed by UDP-glucuronosyltransferase 2B7 (UGT2B7); EC 2.4.1.17; in Endoplasmic Reticulum Membrane
8. Transport: Mycophenolic acid O-acyl-glucuronide [Cytosol] => Mycophenolic acid O-acyl-glucuronide; transporter: Canalicular multispecific organic anion transporter 1 (ABCC2)
9. Mycophenolic acid O-acyl-glucuronide [Liver, Cytoplasm] + Water [Liver, Cytoplasm] + Adenosine triphosphate [Liver, Cytoplasm] => Mycophenolic acid O-acyl-glucuronide [Extracellular Space] + Phosphate [Liver, Cytoplasm] + Adenosine diphosphate [Liver, Cytoplasm]; catalysed by Canalicular multispecific organic anion transporter 1 (ABCC2) in Cell Membrane
10. Uridine diphosphate glucuronic acid + Mycophenolic acid => Uridine 5'-diphosphate + Mycophenolic acid glucuronide; catalysed by UDP-glucuronosyltransferase 1-7 (UGT1A7), UDP-glucuronosyltransferase 1-8 (UGT1A8), UDP-glucuronosyltransferase 1-9 (UGT1A9); EC 2.4.1.17; in Endoplasmic Reticulum Membrane
11. Transport: Mycophenolic acid glucuronide [Cytosol] => Mycophenolic acid glucuronide; transporter: Multidrug resistance protein 1 (ABCB1), Canalicular multispecific organic anion transporter 1 (ABCC2), ATP-binding cassette sub-family G member 2 (ABCG2)
12. Mycophenolic acid glucuronide [Liver, Cytoplasm] + Water [Liver, Cytoplasm] + Adenosine triphosphate [Liver, Cytoplasm] => Mycophenolic acid glucuronide [Extracellular Space] + Phosphate [Liver, Cytoplasm] + Adenosine diphosphate [Liver, Cytoplasm]; catalysed by Multidrug resistance protein 1 (ABCB1) in Cell Membrane, Canalicular multispecific organic anion transporter 1 (ABCC2) in Cell Membrane, ATP-binding cassette sub-family G member 2 (ABCG2) in Cell Membrane; EC 3.6.3.44
13. Mycophenolate mofetil => N-(2-Carboxymethyl)-morpholine + N-(2-Hydroxyethyl)-morpholine N-oxide + N-(2-Hydroxyethyl)-morpholine; catalysed by Cocaine esterase (CES2), Liver carboxylesterase 1 (CES1); in Cytosol

Regulation:
Inhibition (-): Mycophenolic acid [Cytosol]; Inosine-5'-monophosphate dehydrogenase 1 (IMPDH1) [Cytosol]; Inosine-5'-monophosphate dehydrogenase 2 (IMPDH2) [Cytosol]; Mycophenolic acid inhibition of Inosine-5'-monophosphate dehydrogenase 1 and 2

Linked pathways:
Mycophenolic acid inhibition of Inosine-5'-monophosphate dehydrogenase 1 and 2

References:
PMID 18695635, PMID 17060857, PMID 17906856, PMID 19890249, PMID 21142914, PMID 10688250, PMID 9647757, PMID 19545654, PMID 15470161, PMID 15258099, PMID 20823294, PMID 11875050, PMID 16384941, PMID 1969416, PMID 2902093, PMID 7999076, PMID 9144407, PMID 9169443

Pathway: Mycophenolic Acid Metabolism Pathway (old) (SMP0000652, PW000628)